Ortholog: ubiquitin-associated protein 1
KEGG ortholog K24629
Symbol: UBAP1

## Diseases
  Hereditary spastic paraplegia (H00266)

## Functional classification
  KEGG Orthology (KO) > Brite Hierarchies > Protein families: genetic information processing > Membrane trafficking
  Membrane trafficking > Endosome - Lysosome transport > Endosomal sorting complexes required for transport (ESCRT) > ESCRT-I complex

## Genes in model organisms
  Homo sapiens (human): UBAP1
  Mus musculus (house mouse): Ubap1
  Drosophila melanogaster (fruit fly): CG10435
  Rattus norvegicus (rat): Ubap1
  Danio rerio (zebrafish): ubap1

## References
  Qian J et al. Isolation and characterization of a novel cDNA, UBAP1, derived from the tumor suppressor locus in human chromosome 9p21-22. J Cancer Res Clin Oncol 127:613-8 (2001) doi:10.1007/s004320100252
